# IGF2BP1 (insulin like growth factor 2 mRNA binding protein 1)

Organism: Homo sapiens
Source: PhosphoSitePlus regulatory sites

Modified sites with a known effect (5):
- S181 phosphorylation: RGQPRQGsPVAAGAP | process: carcinogenesis, induced; apoptosis, inhibited; RNA stability, induced; translation, inhibited | PMID 33388443
- K190 ubiquitylation: VAAGAPAkQQQVDIP | process: carcinogenesis, induced; cell growth, induced | note: hepatocarcinogenesis | PMID 34779401
- Y396 phosphorylation: SVTGAAPySSFMQAP | function: intracellular localization | process: carcinogenesis, inhibited; apoptosis, induced; RNA stability, inhibited; translation, induced | PMID 33388443
- K450 ubiquitylation: PPETPDSkVRMVIIT | domain KH_1 | process: carcinogenesis, induced; cell growth, induced | note: hepatocarcinogenesis | PMID 34779401
- R452 methylation: ETPDSKVrMVIITGP | function: molecular association, regulation | protein binding: HEG1 (induced) | note: R452 methylation is required for PRMT3-mediated OXA resistance | PMID 37024475

Protein type: RNA-binding; Translation
UniProt: Q9NZI8
